Pathway figure: Proposed model clarifying the paracrine effects of TD-sEVs on endothelial cells
Paper: microRNA-141-3p-containing small extracellular vesicles derived from epithelial ovarian cancer cells promote endothelial cell angiogenesis through activating the JAK/STAT3 and NF-κB signaling pathways. Sajjad Masoumi-Dehghi, et al. J Cell Commun Signal. 2020 Jun;14(2):233-244. PMC7272520, F5
Possible Homo sapiens genes, matched automatically to the figure's text: VEGFD, VEGFB, PGF, VEGFA, VEGFC, SMN1, FLT1, FLT4, KDR, JAK1, JAK2, JAK3, TYK2, CISH, STAT1, STAT5A, STAT6, STAT2, STAT3, STAT4, STAT5B, NFKB1, NFKB2, REL, RELA, RELB

Caption: A proposed model clarifying the paracrine effects of TD-sEVs on endothelial cells. The model illustrates how sEVs derived from ovarian tumor cells deal with endothelial cells through modulating multiple angiogenic-related signaling pathways. a In a physiological state, SOCS5 functions as a negative regulator of the JAK-STAT pathway, which in turn modulates downstream signalings in endothelial cells. b Transfer of miR-141 by TD-sEVs may up-regulate the JAK-STAT pathway and VEGFR-2 signaling in part by targeting SCOC5 in HUVECs. Additionally, the induced NF-κB activation triggered by TD-sEVs which may be mediated by the intracellular ROS production is critical events in endothelial cell angiogenesis. This model may be an explanation for the vascular response within the microenvironment of ovarian cancer
